cellulose degradation locus of Ruminiclostridium cellulolyticum (PUL0011)

Experimentally studied polysaccharide utilization locus (dbCAN-PUL).
Substrate: cellulose
Direction: degradation
Organism: Ruminiclostridium cellulolyticum
Genome: NC_011898.1, 843032-851723
Loci: CCEL_RS03700-CCEL_RS03715 (Ccel_0729-Ccel_0732)
Evidence: enzyme activity assay
PMID: 8936327
CAZyme families: GH48,GH8,CBM3|GH9,CBM4|GH9
Paper: Molecular study and overexpression of the Clostridium cellulolyticum celF cellulase gene in Escherichia coli. 8936327, Microbiology (Reading). 1996 Apr;142 ( Pt 4):1013-1023. doi: 10.1099/00221287-142-4-1013.

The CelF-encoding sequence was isolated from Clostridium cellulolyticum genomic DNA using the inverse PCR technique. The gene lies between cipC (the gene encoding the cellulosome scaffolding protein) and celC (coding for the endoglucanase C) in the large cel cluster of this mesophilic cellulolytic Clostridium species. Comparisons between the deduced amino acid sequence of the mature CelF (693 amino acids, molecular mass 77626) and those of other beta-glycanases showed that this enzyme belongs to the recently proposed family L of cellulases (family 48 of glycosyl hydrolases). The protein was overproduced in Escherichia coli using the T7 expression system. It formed both cytoplasmic and periplasmic inclusion bodies when induction was performed at 37 degrees C. Surprisingly, the protein synthesized from the cytoplasmic production vector was degraded in the Ion protease-deficient strain BL21(DE3). The induction conditions were optimized with regard to the concentration of inductor, cell density, and temperature and time of induction in order to overproduce an active periplasmic protein (CelFp) which was both soluble and stable. It was collected using the osmotic shock method. The enzymic degradation of various cellulosic substrates by CelFp was studied. CelFp degraded swollen Avicel more efficiently than substituted soluble CM-cellulose or crystalline Avicel and was not active on xylan. Its activity is therefore quite different from that of endoglucanases, which are most active on CM-cellulose.

Genes in order:

CCEL_RS03700, 1-2169 (+): CAZyme, GH48
CCEL_RS03705, 2298-3680 (+): CAZyme, GH8
CCEL_RS03710, 3765-5942 (+): CAZyme, CBM3 + GH9
CCEL_RS03715, 6035-8692 (+): CAZyme, CBM4 + GH9